L-fucose metabolism in Escherichia coli O81 (strain ED1a)

Class: Carbohydrate metabolism

Member: L-fucose mutarotase, gene fucU (ECED1_3257), UniProt B7MZA0, EC 5.1.3.29
  alpha-L-fucose = beta-L-fucose [RHEA:25580]
  Location: Cytoplasm
  Evidence for the pathway: by sequence model
